Kinase: ALDOB (aldolase, fructose-bisphosphate B)
Species: Oryctolagus cuniculus
Database: PhosphoSitePlus kinase-substrate dataset
Notation: residue and position, then seven residues on each side, with modifiable residues in lower case

Substrates (1):
- ALDOB (aldolase, fructose-bisphosphate B): Y362 QSLFTASyTY_____ in Glycolytic (in vitro)
